Candidate Homo sapiens genes, from OCR of the figure and alias matching: NCOA2, NSD2, PTEN, SPOP, AR, ERG, ETV1
Candidate Mus musculus genes, from OCR of the figure and alias matching: Ncoa2, Nsd2, Pten, Spop, Ar, 106821731, Erg, Etv1

Caption: Summary of PCa knockout models driven by PI3K and AR signaling pathways. Several signaling pathways have been identified that play a role in the development of PCa. To explain the phenotypes of each KO model, researchers propose one or more signaling pathways that could be altered in the model that they developed. In the PI3K pathway, once activated by Ras protein, PI3K phosphorylates PIP2 into PIP3, leading to the tethering of Akt/PKB and Rho-GEFs to the plasma membrane. Pten reverses the actions of PI3K by converting PIP3 back into PIP2, and thus plays a key role in inhibiting cell growth and proliferation. In addition to the PI3K pathway, another oncogenic signaling pathway involves the nuclear receptor known as AR. In the presence of androgens such as testosterone and dihydrotestosterone, Heat Shock Protein (HSP) is released from AR, and AR binds the androgen in the cytoplasm. ARs translocate to the nucleus and undergo dimerization; the dimer then acts as a transcription factor by binding to androgen response elements (AREs). With recruitment of other cofactors, this again leads to increased cell proliferation, cell survival, and protein synthesis. Created with BioRender.com.
Paper: In Vivo Models for Prostate Cancer Research. Robert Adamiecki, et al. Cancers (Basel). 2022 Nov;14(21):5321. PMC9654339, F3
Pathway figure: In Vivo Models for Prostate Cancer Research
